retinoate biosynthesis I (MetaCyc pathway; reactions matched in BKMS-react)

1. all-trans-retinol-[cellular-retinol-binding-protein] + NAD+ = all-trans-retinal-[cellular-retinol-binding-protein] + NADH + H+
   enzyme: all-trans-retinol dehydrogenase (NAD+) (EC 1.1.1.105) [Homo sapiens ADH1B, ADH4, ADH7, HSD17B13, DHRS9, DHRS7C, HSD17B6, RDH16, SDR16C5; Mus musculus Adh4, Adh7, Hsd17b13, Dhrs9, Dhrs7c, Hsd17b6, Rdh16, Rdh7, Sdr16c5]
   note: natural substrates, protein
   ids: MetaCyc RXN-12581; BRENDA BR29171
2. all-trans-retinol + cellular-retinol-binding protein = all-trans retinol-[cellular-retinol-binding-protein]
   enzyme: no enzyme assigned
   note: When retinol is delivered to the retinal pigment epithelium (RPE), it binds to a cellular retinol-binding protein (CRBP), and then trans-esterified by |FRAME: 2.3.1.135-RXN "EC 2.3.1.135, phosphatidylcholine—retinol O-acyltransferase"|.; natural substrates, protein
   ids: MetaCyc RXN-12548
3. all-trans-retinol + plasma retinol-binding protein = all-trans-retinol-(plasma-retinol-binding-protein)
   enzyme: no enzyme assigned
   note: Following de-esterification by the liver, retinol is complexed with a 21-kDa retinol-binding protein (RBP) and secreted into the circulation as a complex with transthyretin whereby it is distributed to other tissues. Both proteins are thought to transport and protect retinol from oxidation and/or isomerization during the distribution process.  In the eye, and more specifically in the retinal pigment epithelium (RPE), this retinol complex interacts with the basal membrane of RPE cells probably via an RBP receptor, where retinol is delivered into the cytoplasm to initiate a unique and highly specialized process for the RPE, the visual cycle |CITS: [9920938]|.; natural substrates, protein
   ids: MetaCyc RXN-12549
4. all-trans retinal-[cellular-retinol-binding-protein] + NAD+ + H2O = all-trans-retinoate + NADH + H+ + cellular-retinol-binding protein
   enzyme: retinal dehydrogenase (EC 1.2.1.36) [Homo sapiens ALDH1A1, ALDH1A2, ALDH1A3, ALDH1B1, ALDH2; Mus musculus Aldh1a1, Aldh1a2, Aldh1a3, Aldh1b1, Aldh2]
   note: A metalloflavoprotein (FAD). Acts on both the 11-trans- and 13-cis-forms of retinal.; natural substrates, protein
   ids: MetaCyc RXN-12585
Gene names in square brackets are Swiss-Prot proteins with that EC number.